Targeting Nrf2-Mediated Oxidative Stress Response in Traumatic Brain Injury: Therapeutic Perspectives of Phytochemicals
Targeting Nrf2-Mediated Oxidative Stress Response in Traumatic Brain Injury: Therapeutic Perspectives of Phytochemicals. An-Guo Wu, et al. Oxid Med Cell Longev. 2022;2022:1015791. PMC9001080, F3

The regulation of the Nrf2 signaling pathway in TBI. Under basal conditions (a), Keap1 functions as a substrate adaptor protein for Cul3 to mediate the degradation of Nrf2 via the UPS pathway. Under Nrf2 activation (b), the stress condition or the treatment of Nrf2 activators induces the dissociation of Nrf2 from Keap1 and leads to the accumulation of Nrf2 in the cytoplasm and the nuclear translocation of Nrf2. Then, Nrf2 binds to sMAF and ARE to regulate the expression of its downstream transcription factors including HO-1, NQO1, GST, GSH-Px, GCLC, and SOD. Then, oxidative damage, inflammation, neuronal apoptosis, and mitochondrial dysfunction are inhibited.

Automatic matches of the figure's words to Homo sapiens gene names (unchecked): RBX1, KEAP1, CUL3, GCLC
Automatic matches of the figure's words to Mus musculus gene names (unchecked): Rbx1, Keap1, Cul3, 106821731, Gclc
